NCR1 (Homo sapiens): relations recorded in Comparative Toxicogenomics Database

NCR1 is affected by (+)-catechin [PMID 24763279]; 4,4'-sulfonyldiphenol [PMID 31601247, 33476716]; Aflatoxin B2 alpha [PMID 30157460]; all-trans-retinoic acid [PMID 17107666]; benzo[a]pyrene [PMID 20064835, 27901495]; bisphenol F [PMID 33476716]; bortezomib [PMID 19229052]; cadmium atom [PMID 35301059]; copper(II) sulfate [PMID 19549813]; hydralazine [PMID 17183730]; mycophenolic acid [PMID 20736080]; nickel atom [PMID 14575637]; ozone [PMID 35835166]; paracetamol [PMID 26690555]; trichostatin A [PMID 14575637]; valproic acid [PMID 17183730].